MNXR142256: alpha-carotene,NADH:oxygen 3-oxidoreductase

Reaction: (6'R)-beta,epsilon-carotene (MNXM731660) = zeinoxanthin (MNXM739741)
Not balanced or not checked.
Compounds:
- (6'R)-beta,epsilon-carotene (MNXM731660; chebi:35147), C40H56, charge 0, SMILES CC1=CCCC(C)(C)[C@H]1/C=C/C(C)=C/C=C/C(C)=C/C=C/C=C(C)/C=C/C=C(C)/C=C/C1=C(C)CCCC1(C)C
- zeinoxanthin (MNXM739741; chebi:65244), C40H56O, charge 0, SMILES CC1=CCCC(C)(C)[C@H]1/C=C/C(C)=C/C=C/C(C)=C/C=C/C=C(C)/C=C/C=C(C)/C=C/C1=C(C)C[C@@H](O)CC1(C)C
EC numbers: 1.14.13.-; 1.14.13.129 (Transferred entry: 1.14.15.24)

The same reaction in each source database:
- ModelSEED rxn07361 (alpha-carotene,NADH:oxygen 3-oxidoreductase; BETA-OHASE 1 (BETA-HYDROXYLASE 1); R07530; beta-carotene hydroxylase): alpha-Carotene = Zeinoxanthin
- ModelSEED rxn31337 (BETA-OHASE 1 (BETA-HYDROXYLASE 1); beta-carotene hydroxylase; BETA-OHASE 1 (BETA-HYDROXYLASE 1); R_R07530_c; alpha-carotene,NADH:oxygen 3-oxidoreductase; beta-carotene hydroxylase): alpha-Carotene = Zeinoxanthin
